Organism: Vibrio vulnificus (strain CMCP6)

Sub-pathway: isopentenyl diphosphate from 1-deoxy-D-xylulose 5-phosphate
Step 1 of 6: 1-deoxy-D-xylulose 5-phosphate reductoisomerase, gene dxr (VV1_1866), UniProt Q8DBF5, EC 1.1.1.267
  1-deoxy-D-xylulose 5-phosphate + NADPH + H(+) => 2-C-methyl-D-erythritol 4-phosphate + NADP(+) [RHEA:13717]
  Cofactors: Mg(2+), Mn(2+)
  Function: Catalyzes the NADPH-dependent rearrangement and reduction of 1-deoxy-D-xylulose-5-phosphate (DXP) to 2-C-methyl-D-erythritol 4-phosphate (MEP).
  Evidence for the pathway: by sequence model
Step 2 of 6: 2-C-methyl-D-erythritol 4-phosphate cytidylyltransferase, gene ispD (VV1_1582), UniProt Q8DC60, EC 2.7.7.60
  2-C-methyl-D-erythritol 4-phosphate + CTP + H(+) = 4-CDP-2-C-methyl-D-erythritol + diphosphate [RHEA:13429]
  Function: Catalyzes the formation of 4-diphosphocytidyl-2-C-methyl-D-erythritol from CTP and 2-C-methyl-D-erythritol 4-phosphate (MEP).
  Evidence for the pathway: by sequence model
Step 3 of 6: 4-diphosphocytidyl-2-C-methyl-D-erythritol kinase, gene ispE (VV1_0256), UniProt Q8DFF6, EC 2.7.1.148
  4-CDP-2-C-methyl-D-erythritol + ATP = 4-CDP-2-C-methyl-D-erythritol 2-phosphate + ADP + H(+) [RHEA:18437]
  Evidence for the pathway: by sequence model
Step 4 of 6: 2-C-methyl-D-erythritol 2,4-cyclodiphosphate synthase, gene ispF (VV1_1583), UniProt Q8DC59, EC 4.6.1.12
  4-CDP-2-C-methyl-D-erythritol 2-phosphate = 2-C-methyl-D-erythritol 2,4-cyclic diphosphate + CMP [RHEA:23864]
  Cofactors: a divalent metal cation
  Evidence for the pathway: by sequence model
Step 5 of 6: 4-hydroxy-3-methylbut-2-en-1-yl diphosphate synthase (flavodoxin), gene ispG (VV1_0427), UniProt Q8DEZ8, EC 1.17.7.3
  (2E)-4-hydroxy-3-methylbut-2-enyl diphosphate + oxidized [flavodoxin] + H2O + 2 H(+) = 2-C-methyl-D-erythritol 2,4-cyclic diphosphate + reduced [flavodoxin] [RHEA:43604]
  Cofactors: [4Fe-4S] cluster
  Function: Converts 2C-methyl-D-erythritol 2,4-cyclodiphosphate (ME-2,4cPP) into 1-hydroxy-2-methyl-2-(E)-butenyl 4-diphosphate.
  Evidence for the pathway: by sequence model
Step 6 of 6: 4-hydroxy-3-methylbut-2-enyl diphosphate reductase, gene ispH (VV1_0504), UniProt Q8DET0, EC 1.17.7.4
  isopentenyl diphosphate + 2 oxidized [2Fe-2S]-[ferredoxin] + H2O = (2E)-4-hydroxy-3-methylbut-2-enyl diphosphate + 2 reduced [2Fe-2S]-[ferredoxin] + 2 H(+) [RHEA:24488]
  dimethylallyl diphosphate + 2 oxidized [2Fe-2S]-[ferredoxin] + H2O = (2E)-4-hydroxy-3-methylbut-2-enyl diphosphate + 2 reduced [2Fe-2S]-[ferredoxin] + 2 H(+) [RHEA:24825]
  Cofactors: [4Fe-4S] cluster
  Function: Catalyzes the conversion of 1-hydroxy-2-methyl-2-(E)-butenyl 4-diphosphate (HMBPP) into a mixture of isopentenyl diphosphate (IPP) and dimethylallyl diphosphate (DMAPP). Acts in the terminal step of the DOXP/MEP pathway for isoprenoid precursor biosynthesis.
  Evidence for the pathway: by sequence model

Pathway: isopentenyl diphosphate biosynthesis via DXP pathway (isoprenoid biosynthesis) in Vibrio vulnificus (strain CMCP6).
